# ACYL_LIPID_METABOLISM_FAMILY_LIPID_ACYLHYDROLASE-LIKE

Organism: Arabidopsis thaliana
Source: PlantGSEA

Acyl Lipid Metabolism Family ,Lipid Acylhydrolase-like

Genes (21):
- AT5G37710 (alpha/beta-Hydrolases superfamily protein)
- AT5G24220 (Lipase class 3-related protein)
- AT1G02660 (alpha/beta-Hydrolases superfamily protein)
- AT3G14360 (alpha/beta-Hydrolases superfamily protein)
- AT3G07400 (lipase class 3 family protein)
- AT5G42930 (alpha/beta-Hydrolases superfamily protein)
- AT3G49050 (alpha/beta-Hydrolases superfamily protein)
- AT5G24210 (alpha/beta-Hydrolases superfamily protein)
- AT5G24180 (Lipase class 3-related protein)
- AT4G10950 (SGNH hydrolase-type esterase superfamily protein)
- AT1G56630 (alpha/beta-Hydrolases superfamily protein)
- AT2G42450 (alpha/beta-Hydrolases superfamily protein)
- SAG101 (senescence-associated gene 101)
- AT4G16070 (lipase class 3 family protein)
- AT3G62590 (alpha/beta-Hydrolases superfamily protein)
- AT4G13550 (putative triglyceride lipase)
- AT4G00500 (alpha/beta-Hydrolases superfamily protein)
- AT5G67050 (alpha/beta-Hydrolases superfamily protein)
- AT3G61680 (alpha/beta-Hydrolases superfamily protein)
- AT2G05260 (alpha/beta-Hydrolases superfamily protein)
- AT3G14075 (Mono-/di-acylglycerol lipase, N-terminal;Lipase, class 3)

Collection: other
